immunoglobulin-IgA1- (cpd28499) in ModelSEED biochemistry

Synonyms: an immunoglobulin IgA1

MetaCyc immunoglobulin-IgA1-

Consumed in:
- immunoglobulin-IgA1- <=> fragments-of-immunoglobulin-IgA1- (rxn18143, EC 3.4.24.13)
- H2O + immunoglobulin-IgA1- <=> (nothing) (rxn40592, EC 3.4.24.13)